MNXR132558: reaction in the MetaNetX namespace

Reaction: alpha-N-Succinyl-Ala-Ala-Phe (MNXM166984) + 4-nitroaniline (MNXM2087) = alpha-N-Succinyl-Ala-Ala-Phe-4-nitroanilide (MNXM166985) + H2O (WATER)
Not balanced or not checked.
Compounds:
- alpha-N-Succinyl-Ala-Ala-Phe (MNXM166984; sabiorkM:29758)
- 4-nitroaniline (MNXM2087; chebi:17064), C6H6N2O2, charge 0, SMILES NC1=CC=C([N+](=O)[O-])C=C1
- alpha-N-Succinyl-Ala-Ala-Phe-4-nitroanilide (MNXM166985; sabiorkM:29759)
- H2O (WATER; mnx:WATER), H2O, charge 0, SMILES [H]O[H]
EC numbers: 3.4.21

The same reaction in each source database:
- SABIO-RK 14030: H2O + alpha-N-Succinyl-Ala-Ala-Phe-4-nitroanilide = 4-Nitroaniline + alpha-N-Succinyl-Ala-Ala-Phe
